A lipid-related gene of Mus musculus (LIPID MAPS Proteome Database).

EC Number: 1.1.1.64
Catalytic Activity: Testosterone + NADP(+) = androst-4-ene-3,17- dione + NADPH.
Function: Favors the reduction of androstenedione to testosterone. Uses NADPH while the two other EDH17B enzymes use NADH (By similarity). {ECO:0000250}.
Pathway: Hormone biosynthesis; testosterone biosynthesis.
Similarity: Belongs to the short-chain dehydrogenases/reductases (SDR) family. 17-beta-HSD 3 subfamily. {ECO:0000305}.
KEGG pathways: Metabolic pathways; Steroid hormone biosynthesis
Reactome pathways: Androgen biosynthesis
GO function: testosterone 17-beta-dehydrogenase (NADP+) activity (IEA)
GO process: testosterone biosynthetic process (IEA)
Domains: Glucose/ribitol dehydrogenase; NAD(P)-binding domain; Short-chain dehydrogenase/reductase SDR; Short-chain dehydrogenase/reductase, conserved site

This is Hsd17b3, hydroxysteroid (17-beta) dehydrogenase 3 (Mus musculus).